CCNB3: innate immunity interactions
Curated in InnateDB. Organism: Homo sapiens.

- APP physically associates with CCNB3 (physical association). protein array, PMID 21832049